RHEA:41179: 1-hexadecanoyl-2-(9-oxononanoyl)-sn-glycero-3-phosphocholine + H2O = 9-oxononanoate + 1-hexadecanoyl-sn-glycero-3-phosphocholine + H(+)

Participants:
- 1-hexadecanoyl-2-(9-oxononanoyl)-sn-glycero-3-phosphocholine: CHEBI:61042; formula C33H64NO9P, charge 0; SMILES CCCCCCCCCCCCCCCC(=O)OC[C@H](COP(=O)([O-])OCC[N+](C)(C)C)OC(=O)CCCCCCCC=O
- H2O [water]: CHEBI:15377; formula H2O, charge 0; SMILES O
- 9-oxononanoate: CHEBI:77812; formula C9H15O3, charge -1; SMILES O=CCCCCCCCC(=O)[O-]
- 1-hexadecanoyl-sn-glycero-3-phosphocholine: CHEBI:72998; formula C24H50NO7P, charge 0; SMILES CCCCCCCCCCCCCCCC(=O)OC[C@@H](O)COP(=O)([O-])OCC[N+](C)(C)C
- H(+) [hydron]: CHEBI:15378; formula H, charge 1; SMILES [H+]
Reaction SMILES (left to right): [H]C(=O)CCCCCCCC(=O)O[C@H](COC(=O)CCCCCCCCCCCCCCC)COP(=O)([O-])OCC[N+](C)(C)C.[H]O[H]>>[H]C(=O)CCCCCCCC(=O)[O-].CCCCCCCCCCCCCCCC(=O)OC[C@@H](O)COP(=O)([O-])OCC[N+](C)(C)C.[H+]
Status: approved, chemically balanced.

Enzymes curated in Swiss-Prot (8 proteins, 5 organisms):
- Homo sapiens (Human): PLA2G7, Platelet-activating factor acetylhydrolase (Q13093; physiological direction left-to-right; experimental; PMID:2040620); ABHD3, Phospholipase ABHD3 (Q8WU67; physiological direction left-to-right; by similarity)
- Mus musculus (Mouse): Pla2g7, Platelet-activating factor acetylhydrolase (Q60963; physiological direction left-to-right; by similarity); Abhd3, Phospholipase ABHD3 (Q91ZH7; physiological direction left-to-right; experimental; PMID:21926997)
- Bos taurus (Bovine): ABHD3, Phospholipase ABHD3 (Q0VC00; physiological direction left-to-right; by similarity); PLA2G7, Platelet-activating factor acetylhydrolase (Q28017; physiological direction left-to-right; by similarity)
- Canis lupus familiaris (Dog) (Canis familiaris): PLA2G7, Platelet-activating factor acetylhydrolase (Q28262; physiological direction left-to-right; by similarity)
- Cavia porcellus (Guinea pig): PLA2G7, Platelet-activating factor acetylhydrolase (P70683; physiological direction left-to-right; by similarity)

Literature: PMID:21926997, PMID:2040620
